Automatic matches of the figure's words to Mus musculus gene names (unchecked): Ctnnb1, Apc, ras

Caption: Schema of the relationship between HER2 mutations and APC mutations in colorectal cancer cells. HER2 G776S is a mutation that increases HER2 kinase activity, although the activity is weak. APC loss-of-function increases Wnt/β-catenin pathway activation but also increases the amount of RAS-GTP, which helps the HER2 G776S mutation to activate the HER2-ERK pathway.
Paper: HER2 G776S mutation promotes oncogenic potential in colorectal cancer cells when accompanied by loss of APC function. Yosuke Mitani, et al. Sci Rep. 2022;12:9213. PMC9163061, F7
Pathway figure: HER2 G776S mutation promotes oncogenic potential in colorectal cancer cells when accompanied by loss of APC function
